Category: Erythrocyte
Organism: Homo sapiens
Source: UniProt tissue, tissue

Members (3):
- GSTT1, HK1, TMOD1